# Pyrroline-5-carboxylate reductase 1 complex
Organism: Mus musculus
Complex Portal accession: CPX-2086
Also called: Pyrroline-5-carboxylate reductase homomultimer; Pyrroline-5-carboxylate reductase 1 homo-oligomer
Assembly: Homodecamer

Catalyzes the transfer of a reducing equivalent from NAD(P)H to pyrroline-5-carboxylate, yielding products NAD(P)+ and proline.

Properties: The human erythrocyte oligomer preferentially oxidises NADPH over NADH. May also exist as homododecamer.

Gene Ontology: pyrroline-5-carboxylate reductase activity (GO:0004735); proline biosynthetic process (GO:0006561); pyrroline-5-carboxylate reductase complex (GO:1902792)

Components:
- Pycr1 (Pyrroline-5-carboxylate reductase 1, mitochondrial, UniProt Q922W5), 10 copies

EC: 1.5.1.2
Evidence: biological system reconstruction evidence based on orthology evidence used in manual assertion (ECO:0005544)